Pathway: L-isoleucine biosynthesis
Organism: Rhizobium meliloti (strain 1021) (Ensifer meliloti) (Sinorhizobium meliloti)

Class: Amino-acid biosynthesis

Sub-pathway: L-isoleucine from 2-oxobutanoate
Step 2 of 4: Ketol-acid reductoisomerase (NADP(+)), gene ilvC (R02068), UniProt Q52955, EC 1.1.1.86
  (2R)-2,3-dihydroxy-3-methylbutanoate + NADP(+) = (2S)-2-acetolactate + NADPH + H(+) [RHEA:22068]
  (2R,3R)-2,3-dihydroxy-3-methylpentanoate + NADP(+) = (S)-2-ethyl-2-hydroxy-3-oxobutanoate + NADPH + H(+) [RHEA:13493]
  Cofactors: Mg(2+)
  Evidence for the pathway: by sequence model
Step 3 of 4: Dihydroxy-acid dehydratase, gene ilvD (R02828), UniProt Q92M28, EC 4.2.1.9
  (2R)-2,3-dihydroxy-3-methylbutanoate => 3-methyl-2-oxobutanoate + H2O [RHEA:24809]
  (2R,3R)-2,3-dihydroxy-3-methylpentanoate => (S)-3-methyl-2-oxopentanoate + H2O [RHEA:27694]
  Cofactors: [2Fe-2S] cluster, Mg(2+)
  Function: Functions in the biosynthesis of branched-chain amino acids. Catalyzes the dehydration of (2R,3R)-2,3-dihydroxy-3-methylpentanoate (2,3-dihydroxy-3-methylvalerate) into 2-oxo-3-methylpentanoate (2-oxo-3-methylvalerate) and of (2R)-2,3-dihydroxy-3-methylbutanoate (2,3-dihydroxyisovalerate) into 2-oxo-3-methylbutanoate (2-oxoisovalerate), the penultimate precursor to L-isoleucine and L-valine, respectively.
  Evidence for the pathway: by sequence model
